A compound

Properties:
  Formula: C18H14O2
  Exact mass: 262.0994
  Mol weight: 262.30

Reactions:
  1-Hydroxy-6-methoxypyrene + CH3-R <=> this compound + R (R09180, EC 2.1.1.-)

Pathways:
  Polycyclic aromatic hydrocarbon degradation (map00624)
  Microbial metabolism in diverse environments (map01120)

Name of this compound: 1,6-Dimethoxypyrene
KEGG compound C18260

Cross-references:
  PubChem: 103061442
